5,10-Methylenetetrahydromethanopterin + NADP+ <=> 5,10-Methenyltetrahydromethanopterin + NADPH
KEGG reaction R08059

[Equation]
5,10-Methylenetetrahydromethanopterin + NADP+ <=> 5,10-Methenyltetrahydromethanopterin + NADPH

[Compounds]
  NADPH (C00005, C21H30N7O17P3)
  NADP+ (C00006, C21H29N7O17P3)
  5,10-Methenyltetrahydromethanopterin (C04330, C31H44N6O16P)
  5,10-Methylenetetrahydromethanopterin (C04377, C31H45N6O16P)

[Substrate-product pairs]
  NADPH / NADP+ (RC00001)
  5,10-Methenyltetrahydromethanopterin / 5,10-Methylenetetrahydromethanopterin (RC00202)

[Pathways]
  Methane metabolism (map00680)
  Metabolic pathways (map01100)
  Microbial metabolism in diverse environments (map01120)
  Carbon metabolism (map01200)

[Enzymes]
  (EC 1.5.1.-)

[Orthologs]
  methylenetetrahydrofolate/methylenetetrahydromethanopterin dehydrogenase (NADP+) (mtdA, K00300)
  methylene-tetrahydromethanopterin dehydrogenase (mtdB, K10714)

[Cross-references]
  RHEA: 24685 53387
